Relations of Homo sapiens MARCO in Comparative Toxicogenomics Database, through Pathway Commons
Pathway Commons computed the links between genes from records about chemicals. Many just mean that two genes share a chemical or a treatment in the cited papers.

MARCO has its state changed by ADRA1A [PMID 18836211, 20030735]; ADRA1B [PMID 18836211, 20030735]; ADRA1D [PMID 18836211, 20030735]; ADRA2A [PMID 18836211, 20030735]; ADRA2B [PMID 18836211, 20030735]; ADRA2C [PMID 18836211, 20030735]; AGT [PMID 18331727, 18836211]; AKT1 [PMID 16094411, 18836211]; ATP2B1 [PMID 16452157, 18836211]; ATP2B4 [PMID 16452157, 18836211]; BDKRB1 [PMID 18836211]; BDKRB2 [PMID 15363968, 17571167, 18054572, 18836211]; C5 [PMID 18836211, 19284563, 19346296]; CASR [PMID 17041782, 18836211, 19781536, 21562303]; CAV3 [PMID 18836211, 21294223]; CCL11 [PMID 10984371, 18836211]; CCL13 [PMID 10984371, 18836211]; CCL2 [PMID 10984371, 16771778, 18836211]; CCL5 [PMID 10984371, 18836211]; CCL7 [PMID 10984371, 18836211]; CCR10 [PMID 12055238, 18836211]; CCR4 [PMID 12055238, 18836211]; CCR8 [PMID 12055238, 18836211]; CCR9 [PMID 12055238, 18836211]; CD28 [PMID 14607919, 18836211].
MARCO has its state changed by CHRM1 [PMID 12456425, 18836211]; CHRNA7 [PMID 18836211, 21051662, 21715663]; CHRNB2 [PMID 18836211, 21715663]; CXCL10 [PMID 18836211, 25833952]; CXCL12 [PMID 10984371, 11872090, 18836211]; CXCL2 [PMID 18836211, 25833952]; CXCL5 [PMID 18836211, 25833952]; CXCL8 [PMID 10984371, 11298490, 15748943, 18836211]; CXCL9 [PMID 12517959, 18836211, 25833952]; CXCR1 [PMID 11298490, 12055238, 18836211]; CXCR2 [PMID 11298490, 18836211, 25833952]; CXCR3 [PMID 12055238, 12517959, 18836211, 25833952]; CXCR4 [PMID 12055238, 18836211]; CXCR5 [PMID 12055238, 18836211]; CYP2E1 [PMID 18836211, 19028543]; CYSLTR1 [PMID 8014876, 9934474, 10391245, 10462554, 10509933, 11093801 and 6 more]; CYSLTR2 [PMID 11093801, 18836211]; EDN1 [PMID 18836211, 19429182]; EGF [PMID 11527950, 18836211]; F2 [PMID 2125206, 18836211, 22244921]; F2RL1 [PMID 16793902, 17571167, 18836211]; F2RL3 [PMID 16702038, 18836211]; FLOT1 [PMID 18836211, 22669515]; FLOT2 [PMID 18836211, 22669515]; GPBAR1 [PMID 18836211, 23022524].
MARCO has its state changed by HCAR3 [PMID 18836211, 19237584]; HRH1 [PMID 2419744, 11238657, 18836211, 19443731, 32061592]; HRH4 [PMID 11181941, 17507084, 18836211]; IFNG [PMID 18836211, 23747339, 26609140]; IL1B [PMID 18836211, 23747339]; ITPR1 [PMID 17241155, 18836211]; KCNN4 [PMID 14985237, 18836211]; KDR [PMID 18836211]; KNG1 [PMID 10535458, 15363968, 18054572, 18836211]; OR1D2 [PMID 18836211, 21454470]; P2RX3 [PMID 12694404, 18836211]; P2RX7 [PMID 18836211]; P2RY1 [PMID 12694404, 18836211]; P2RY2 [PMID 18836211]; P2RY4 [PMID 12694404, 18836211]; PAFAH1B1 [PMID 15001556, 18836211]; PDGFB [PMID 18836211, 19576918]; PKD1 [PMID 15001556, 18836211]; PKD2 [PMID 15001556, 18836211]; PLA2G1B [PMID 15528384, 18836211]; PON2 [PMID 16141008, 18836211]; PRKCE [PMID 16793902, 18836211]; PRKD1 [PMID 15471852, 18836211]; PTGDR2 [PMID 16256979, 18836211]; PTGIR [PMID 18836211].
MARCO has its state changed by PTH [PMID 16094769, 18836211]; RYR1 [PMID 16372898, 18719443, 18836211, 19191329]; SCT [PMID 1220513, 18836211]; SPHK1 [PMID 18836211]; STIM1 [PMID 18439569, 18836211]; TGFA [PMID 9263032, 11527950, 18836211]; TGFB1 [PMID 15703175, 18836211]; TNF [PMID 18704935, 18836211, 23747339, 26609140]; TRPA1 [PMID 17314320, 17684094, 18836211, 19507004]; TRPC1 [PMID 18836211, 24953315]; TRPC6 [PMID 11535132, 14551041, 18836211, 21562303]; TRPM2 [PMID 18836211, 22036725]; TRPM7 [PMID 18836211, 19515901, 30770447]; TRPV1 [PMID 11606325, 16597917, 17332266, 17508023, 18836211, 19602228]; TRPV2 [PMID 18836211]; TRPV4 [PMID 18355916, 18836211]; TRPV5 [PMID 18836211, 23747339]; TRPV6 [PMID 17292493, 18836211, 19996302, 21146870, 30170189]; UROD [PMID 16325539, 18836211]; VEGFA [PMID 14551041, 18836211, 30524369].
MARCO is affected by 2,2',4,4'-Tetrabromodiphenyl ether [PMID 23146750]; 3,3',4,4',5-pentachlorobiphenyl [PMID 23146750]; CGP 52608 [PMID 28238834]; Ca ++ [PMID 18836211]; S-(1,2-dichlorovinyl)-L-cysteine [PMID 35811015]; aflatoxin B1 [PMID 30157460]; benzo[a]pyrene [PMID 21964900, 22610609, 27901495, 32234424]; benzo[e]pyrene [PMID 30157460]; butanal [PMID 26079696]; carcinogenic agent [PMID 22269147]; cisplatin [PMID 27392435]; lipopolysaccharide [PMID 10223745, 20074633, 25890327, 27339419, 35811015]; magnesium atom [PMID 18836211]; medroxyprogesterone acetate [PMID 20843944]; methapyrilene [PMID 30157460]; mutagen [PMID 22269147]; naphthoquinone [PMID 23811387]; protein kinase inhibitor [PMID 28003376]; silicon dioxide [PMID 25895662]; sodium arsenite [PMID 34032870]; titanium dioxide; valproic acid [PMID 29154799].
MARCO is in a complex with RORA.